Reaction: L-galactono-1,4-lactone (MNXM1105119) + 2 an oxidized c-type cytochrome (MNXM230) = L-ascorbate (MNXM727871) + 2 Cytochrome c2 (MNXM731962)
Not balanced or not checked.

The same reaction in each source database:
- ModelSEED: L-Galactono-1,4-lactone + 2 Cytochromes-C-Oxidized = L-Ascorbate + 2 H+ + 2 Cytochrome c2+

Names: Galactonolactone dehydrogenase; rxn305_m; L-galactonolactone dehydrogenase
EC numbers: 1.3.2.3 (L-galactonolactone dehydrogenase)
Source identifiers: ModelSEED rxn32129
MetaNetX MNXR180104
